MNXR190065: reaction in the MetaNetX namespace

Reaction: 5-dehydro-2-deoxy-D-gluconate + H(+) = 3D-3,5/4-trihydroxycyclohexane-1,2-dione + H2O
Mass and charge balanced.
Compounds:
- 5-dehydro-2-deoxy-D-gluconate (MNXM1102163; chebi:16669), C6H9O6, charge -1, SMILES O=C([O-])C[C@@H](O)[C@H](O)C(=O)CO
- H(+) (MNXM1; mnx:PROTON), H, charge 1, SMILES [H+]
- 3D-3,5/4-trihydroxycyclohexane-1,2-dione (MNXM1371002; chebi:28446), C6H8O5, charge 0, SMILES O=C1C[C@@H](O)[C@H](O)[C@@H](O)C1=O
- H2O (WATER; mnx:WATER), H2O, charge 0, SMILES [H]O[H]
EC numbers: 3.7.1

The same reaction in each source database:
- MetaCyc R503-RXN: 3D-(3,5/4)-trihydroxycyclohexane-1,2-dione + H2O => H+ + 5-dehydro-2-deoxy-D-gluconate
- ModelSEED rxn44677: H2O + DKDI = H+ + 5-Dehydro-2-deoxy-D-gluconate
